opioid binding protein/cell adhesion molecule-like
KEGG ortholog K06773
Symbol: OPCML, OBCAM

## Diseases
* Ovarian cancer (H00027)

## Functional classification
* KEGG Orthology (KO) > Brite Hierarchies > Protein families: signaling and cellular processes > Cell adhesion molecules
* Cell adhesion molecules > Immunoglobulin superfamily > IgLON family

## Genes in model organisms
* Homo sapiens (human): IGLON5, OPCML
* Mus musculus (house mouse): Iglon5, Opcml
* Rattus norvegicus (rat): Opcml, Iglon5
* Danio rerio (zebrafish): opcml, iglon5

## References
* Shark KB and Lee NM. Cloning, sequencing and localization to chromosome 11 of a cDNA encoding a human opioid-binding cell adhesion molecule (OBCAM). Gene 155:213-7 (1995) PMID:7721093
* Cui Y et al. OPCML is a broad tumor suppressor for multiple carcinomas and lymphomas with frequently epigenetic inactivation. PLoS One 3:e2990 (2008) doi:10.1371/journal.pone.0002990
